L-leucine degradation in Thermoactinomyces intermedius

Class: Amino-acid degradation

Sub-pathway: 4-methyl-2-oxopentanoate from L-leucine (dehydrogenase route)
Step 1 of 1: Leucine dehydrogenase, gene ldh, UniProt Q60030, EC 1.4.1.9
  L-leucine + NAD(+) + H2O = 4-methyl-2-oxopentanoate + NH4(+) + NADH + H(+) [RHEA:12220] PMID:8020469
  Regulation: Inhibited by pyridoxal phosphate.
  Evidence for the pathway: experimental (PMID:8020469)
